Organism: Bos taurus
Type: enzyme
General function: Involved in calcium ion binding

Associated metabolites:
Sucrose

Protein: Serum amyloid P-component (gene APCS, UniProt Q3T004, BMDBP02023)